EPZ004777
Mus musculus, Comparative Toxicogenomics Database, MeSH C581325

EPZ004777 results in decreased expression of mRNA:
- Hoxa10, Hoxa7, Hoxa9, Meis1 (PMID 25464900)
- Ccna2, Ccnb1 (PMID 30628173)

EPZ004777 results in decreased activity of protein:
- Dot1l (PMID 29348610)

EPZ004777 results in decreased expression of protein:
- Foxm1 (PMID 30628173)

EPZ004777 results in decreased methylation of promoter:
- Foxm1 (PMID 30628173)

Interactions in context:
- MLLT10 gene mutant form results in increased susceptibility to EPZ004777 (PMID 25464900)

Effects on cell and tissue processes:
- [EPZ004777 results in decreased activity of DOT1L protein] which results in increased bone resorption, in RAW 264.7 Cells (PMID 29348610)
- [EPZ004777 results in decreased activity of DOT1L protein] which results in increased histone H3-K36 methylation, in RAW 264.7 Cells (PMID 29348610)
- EPZ004777 results in decreased histone H3-K79 methylation, in Cell Line, Tumor (PMID 25464900)
- [EPZ004777 results in decreased histone H3-K79 methylation] which results in decreased methylation of FOXM1 promoter, in Colon, Cell Line, Tumor (PMID 30628173)
- [EPZ004777 results in decreased histone H3-K79 methylation] which results in decreased methylation of FOXM1 promoter, in Pancreas, Cell Line, Tumor (PMID 30628173)
- EPZ004777 results in increased mature conventional dendritic cell differentiation, in Bone Marrow, Dendritic Cells (PMID 30628173)
- [EPZ004777 results in decreased activity of DOT1L protein] which results in increased osteoclast fusion, in RAW 264.7 Cells (PMID 29348610)
- [EPZ004777 results in decreased activity of DOT1L protein] which results in increased positive regulation of histone H3-K27 methylation, in RAW 264.7 Cells (PMID 29348610)
